Organism: Pseudomonas savastanoi pv. phaseolicola (strain 1448A / Race 6) (Pseudomonas syringae pv. phaseolicola (strain 1448A / Race 6))

Sub-pathway: L-isoleucine from 2-oxobutanoate
Step 2 of 4: Ketol-acid reductoisomerase (NADP(+)), gene ilvC (PSPPH_0874), UniProt Q48N66, EC 1.1.1.86
  (2R)-2,3-dihydroxy-3-methylbutanoate + NADP(+) = (2S)-2-acetolactate + NADPH + H(+) [RHEA:22068]
  (2R,3R)-2,3-dihydroxy-3-methylpentanoate + NADP(+) = (S)-2-ethyl-2-hydroxy-3-oxobutanoate + NADPH + H(+) [RHEA:13493]
  Cofactors: Mg(2+)
  Function: Involved in the biosynthesis of branched-chain amino acids (BCAA). Catalyzes an alkyl-migration followed by a ketol-acid reduction of (S)-2-acetolactate (S2AL) to yield (R)-2,3-dihydroxy-isovalerate. In the isomerase reaction, S2AL is rearranged via a Mg-dependent methyl migration to produce 3-hydroxy-3-methyl-2-ketobutyrate (HMKB). In the reductase reaction, this 2-ketoacid undergoes a metal-dependent reduction by NADPH to yield (R)-2,3-dihydroxy-isovalerate.
  Evidence for the pathway: by sequence model
Step 3 of 4: Dihydroxy-acid dehydratase, gene ilvD (PSPPH_0460), UniProt Q48PA6, EC 4.2.1.9
  (2R)-2,3-dihydroxy-3-methylbutanoate => 3-methyl-2-oxobutanoate + H2O [RHEA:24809]
  (2R,3R)-2,3-dihydroxy-3-methylpentanoate => (S)-3-methyl-2-oxopentanoate + H2O [RHEA:27694]
  Cofactors: [2Fe-2S] cluster, Mg(2+)
  Function: Functions in the biosynthesis of branched-chain amino acids. Catalyzes the dehydration of (2R,3R)-2,3-dihydroxy-3-methylpentanoate (2,3-dihydroxy-3-methylvalerate) into 2-oxo-3-methylpentanoate (2-oxo-3-methylvalerate) and of (2R)-2,3-dihydroxy-3-methylbutanoate (2,3-dihydroxyisovalerate) into 2-oxo-3-methylbutanoate (2-oxoisovalerate), the penultimate precursor to L-isoleucine and L-valine, respectively.
  Evidence for the pathway: by sequence model

Pathway: L-isoleucine biosynthesis (amino-acid biosynthesis) in Pseudomonas savastanoi pv. phaseolicola (strain 1448A / Race 6) (Pseudomonas syringae pv. phaseolicola (strain 1448A / Race 6)).
